Organism: Frankia casuarinae (strain DSM 45818 / CECT 9043 / HFP020203 / CcI3)

Sub-pathway: 5-aminolevulinate from L-glutamyl-tRNA(Glu)
Step 1 of 2: Glutamyl-tRNA reductase, gene hemA (Francci3_0485), UniProt Q2JFS1, EC 1.2.1.70
  (S)-4-amino-5-oxopentanoate + tRNA(Glu) + NADP(+) = L-glutamyl-tRNA(Glu) + NADPH + H(+) [RHEA:12344]
  Evidence for the pathway: by sequence model
Step 2 of 2: Glutamate-1-semialdehyde 2,1-aminomutase, gene hemL (Francci3_0507), UniProt Q2JFQ1, EC 5.4.3.8
  (S)-4-amino-5-oxopentanoate = 5-aminolevulinate [RHEA:14265]
  Cofactors: pyridoxal 5'-phosphate
  Location: Cytoplasm
  Evidence for the pathway: by sequence model

Sub-pathway: coproporphyrinogen-III from 5-aminolevulinate
Step 4 of 4: Uroporphyrinogen decarboxylase, gene hemE (Francci3_1334), UniProt Q2JDD1, EC 4.1.1.37
  uroporphyrinogen III + 4 H(+) = coproporphyrinogen III + 4 CO2 [RHEA:19865]
  Location: Cytoplasm
  Evidence for the pathway: by sequence model

Pathway: protoporphyrin-IX biosynthesis (porphyrin-containing compound metabolism) in Frankia casuarinae (strain DSM 45818 / CECT 9043 / HFP020203 / CcI3).
